SynGO synapse annotation of Hnrnpu
Organism: Mus musculus
Type: Gene Ontology causal activity model
Rationale: hnRNP U binds to the motor protein KIF5A, which makes it a possible adapter protein in axo-dendritic transport (Fig. 1) shRNA KD of hnRNP U (Fig.8) negatively affects Kinesin5-dependent dendritic transport of mRNA granules that contain transcripts for synapse marker proteins such as CAMKII (Fig.1/5/8) and Arc (Fig.1).. Experimental description: none given
Gene products: Hnrnpu

Annotated activities:
1. activity of Hnrnpu [RNAi, cell-based assay, immunodetection assay, microscopy: PMID 15312650]
   part of: dendritic transport of messenger ribonucleoprotein complex (occurs in hippocampal formation) [PMID 15312650]